Organism: Mycolicibacterium gilvum (strain PYR-GCK) (Mycobacterium gilvum (strain PYR-GCK))

Sub-pathway: heme O from protoheme
Step 1 of 1: Protoheme IX farnesyltransferase, gene ctaB (Mflv_3691), UniProt A4TC38, EC 2.5.1.141
  heme b + (2E,6E)-farnesyl diphosphate + H2O = Fe(II)-heme o + diphosphate [RHEA:28070]
  Location: Cell membrane; Multi-pass membrane protein
  Function: Converts heme B (protoheme IX) to heme O by substitution of the vinyl group on carbon 2 of heme B porphyrin ring with a hydroxyethyl farnesyl side group.
  Evidence for the pathway: by sequence model

Pathway: heme O biosynthesis (porphyrin-containing compound metabolism) in Mycolicibacterium gilvum (strain PYR-GCK) (Mycobacterium gilvum (strain PYR-GCK)).
